lrrc23 (ZFIN:ZDB-GENE-041010-153)
Organism: Danio rerio
Type: Gene Ontology causal activity model

Annotated activities:
- lrrc23 acts causally upstream of or within cilium movement involved in otolith formation [mutant phenotype: PMID 29475374]